MNXR174655: Mg2+-ATPase

Reaction: H(+) [side 1] + PS(20:1(11Z)/18:3(9Z,12Z,15Z)) [side 2] + ADP [side 1] + phosphate [side 1] = PS(20:1(11Z)/18:3(9Z,12Z,15Z)) [side 1] + ATP [side 1] + H2O [side 1]
Mass and charge balanced. Transport between compartments.
Compounds:
- H(+) (MNXM1; mnx:PROTON), H, charge 1, SMILES [H+]
- PS(20:1(11Z)/18:3(9Z,12Z,15Z)) (MNXM32607; chebi:170702), C44H78NO10P, charge 0, SMILES CC/C=C\C/C=C\C/C=C\CCCCCCCC(=O)O[C@H](COC(=O)CCCCCCCCC/C=C\CCCCCCCC)COP(=O)(O)OC[C@H](N)C(=O)O
- ADP (MNXM40333; chebi:456216), C10H12N5O10P2, charge -3, SMILES NC1=NC=NC2=C1N=CN2[C@@H]1O[C@H](COP(=O)([O-])OP(=O)([O-])[O-])[C@@H](O)[C@H]1O
- phosphate (MNXM9; chebi:43474), HO4P, charge -2, SMILES [H]OP(=O)([O-])[O-]
- ATP (MNXM3; chebi:30616), C10H12N5O13P3, charge -4, SMILES NC1=NC=NC2=C1N=CN2[C@@H]1O[C@H](COP(=O)([O-])OP(=O)([O-])OP(=O)([O-])[O-])[C@@H](O)[C@H]1O
- H2O (WATER; mnx:WATER), H2O, charge 0, SMILES [H]O[H]
EC numbers: 3.6.3.1 (Transferred entry: 7.6.2.1)

The same reaction in each source database:
- ModelSEED rxn18328 (Mg2+-ATPase; 3.6.3.1-RXN.ce.metaexp.CPD-8400_CPD-8400; ATP phosphohydrolase (phospholipid-flipping); aminophospholipid-transporting ATPase; flippase; phospholipid-translocating ATPase): H2O [inside] + ATP [inside] + 1-(11Z-eicosenoyl)-2-(9Z,12Z,15Z-octadecadienoyl)-sn-glycero-3-phosphoserine [inside] = ADP [inside] + Phosphate [inside] + H+ [inside] + 1-(11Z-eicosenoyl)-2-(9Z,12Z,15Z-octadecadienoyl)-sn-glycero-3-phosphoserine [outside]
